Organism: Salmonella arizonae (strain ATCC BAA-731 / CDC346-86 / RSK2980)

Member: Cytochrome c-552, gene nrfA (SARI_03399), UniProt A9MGK5, EC 1.7.2.2
  6 Fe(III)-[cytochrome c] + NH4(+) + 2 H2O = 6 Fe(II)-[cytochrome c] + nitrite + 8 H(+) [RHEA:13089]
  Cofactors: Ca(2+), heme c
  Location: Periplasm
  Evidence for the pathway: by sequence model

Pathway: nitrate reduction (assimilation) (nitrogen metabolism) in Salmonella arizonae (strain ATCC BAA-731 / CDC346-86 / RSK2980).
